MNXR175168: xenobiotic-transporting ATPase

Reaction: H(+) (MNXM1) [side 1] + ADP (MNXM40333) [side 1] + (5R)-carbapen-2-em-3-carboxylate (MNXM731335) [side 2] + phosphate (MNXM9) [side 1] = ATP (MNXM3) [side 1] + (5R)-carbapen-2-em-3-carboxylate (MNXM731335) [side 1] + H2O (WATER) [side 1]
Mass and charge balanced. Transport between compartments.
Compounds:
- H(+) (MNXM1; mnx:PROTON), H, charge 1, SMILES [H+]
- ADP (MNXM40333; chebi:456216), C10H12N5O10P2, charge -3, SMILES NC1=NC=NC2=C1N=CN2[C@@H]1O[C@H](COP(=O)([O-])OP(=O)([O-])[O-])[C@@H](O)[C@H]1O
- (5R)-carbapen-2-em-3-carboxylate (MNXM731335; chebi:73943), C7H6NO3, charge -1, SMILES O=C([O-])C1=CC[C@@H]2CC(=O)N12
- phosphate (MNXM9; chebi:43474), HO4P, charge -2, SMILES [H]OP(=O)([O-])[O-]
- ATP (MNXM3; chebi:30616), C10H12N5O13P3, charge -4, SMILES NC1=NC=NC2=C1N=CN2[C@@H]1O[C@H](COP(=O)([O-])OP(=O)([O-])OP(=O)([O-])[O-])[C@@H](O)[C@H]1O
- H2O (WATER; mnx:WATER), H2O, charge 0, SMILES [H]O[H]
EC numbers: 3.6.3.44 (Transferred entry: 7.6.2.2)

The same reaction in each source database:
- ModelSEED rxn18866 (xenobiotic-transporting ATPase; 3.6.3.44-RXN.ce.metaexp.CPD-9377_CPD-9377; ATP phosphohydrolase (steroid-exporting); ATP phosphohydrolase (xenobiotic-exporting); MDR protein; P-glycoprotein; PDR protein; multidrug-resistance protein; pleiotropic-drug-resistance protein; steroid-transporting ATPase): H2O [inside] + ATP [inside] + 1-Carbapen-2-em-3-carboxylic acid [inside] = ADP [inside] + Phosphate [inside] + H+ [inside] + 1-Carbapen-2-em-3-carboxylic acid [outside]
